estradiol 3-benzoate
Rattus, Comparative Toxicogenomics Database, MeSH C074283

Estradiol 3-benzoate results in decreased expression of mRNA:
- COL3A1 (PMID 14967907)

Estradiol 3-benzoate results in increased expression of mRNA:
- TXNRD2 (PMID 14967907)
